CAPZB: innate immunity interactions
Curated in InnateDB. Organism: Homo sapiens.

BMI1 interacts with CAPZB (physical association). coimmunoprecipitation, epithelial cell, prostate gland, PMID 24457600; affinity chromatography technology, PMID 24457600
CAPZB interacts with TLR9 (physical association). unspecified method, PMID 17353931
IL7R interacts with CAPZB (physical association). anti bait coimmunoprecipitation, CD4-positive helper T cell, PMID 20167604